EC 7.2.2.22: P-type Mn2+ transporter (BRENDA)

Protein in Mycobacterium tuberculosis: ctpC (P9WPT5) [Padilla-Benavides 2013]
Natural substrates and products in Mycobacterium tuberculosis: ATP + H2O + Mn2+[side 1] -> ADP + phosphate + Mn2+[side 2] [Padilla-Benavides 2013]
Cofactors in Mycobacterium tuberculosis: ATP [Padilla-Benavides 2013]
Metals and ions in Mycobacterium tuberculosis: Cu+ (slight activation at 10 nM) [Padilla-Benavides 2013]; Cu2+ (about 28% activation compared to Mn2+ at 10 nM) [Padilla-Benavides 2013]; Mg2+ (required) [Padilla-Benavides 2013]; Mn2+ (isolated CtpC has metal-dependent ATPase activity with a strong preference for Mn2+ over Zn2+) [Padilla-Benavides 2013]; enzyme metal content analysis. No or poor activation by Cd2+, Fe2+, and Fe3+ at 10 nM [Padilla-Benavides 2013]; Ni2+ (slight activation at 10 nM) [Padilla-Benavides 2013]; Zn2+ (isolated CtpC has metal-dependent ATPase activity with a strong preference for Mn2+ over Zn2+, about 25% activation compared to Mn2+ at 10 nM) [Padilla-Benavides 2013]
Function in Mycobacterium tuberculosis: evolution (key metal-coordinating residues and the overall structure of CtpC are distinct from Zn2+-ATPases) [Padilla-Benavides 2013]; malfunction (mutation of CtpC leads to a decrease of Mn2+ bound to secreted proteins and of the activity of secreted Fe/Mn-superoxide dismutase. CtpC deficiency renders Mycobacterium tuberculosis sensitive to Zn2+ and oxidative stress) [Padilla-Benavides 2013]; metabolism (link between the observed Mn2+-dependent ATPase activity and the binding of Mn2+ to a transmembrane transport site distinct from those in Cu+- or Zn2+-ATPases) [Padilla-Benavides 2013]; importance of the distinct HXXSS sequence in TM8 of Mycobacterium tuberculosis CtpC [Padilla-Benavides 2013]; physiological function (transition metals are central for bacterial virulence and host defense. P1B-ATPases are responsible for cytoplasmic metal efflux and play roles either in limiting cytosolic metal concentrations or in the maturation of secreted metalloproteins. The P1B-type Mn2+-transporting ATPase is required for secreted protein metallation in mycobacteria and for Mycobacterium tuberculosis survival in a mouse model (infection of C57BL/6 female mice). CtpC is a unique Mn2+-ATPase) [Padilla-Benavides 2013]
Localisation in Mycobacterium tuberculosis: membrane [Padilla-Benavides 2013]
Variants in Mycobacterium tuberculosis: H699A (site-directed mutagenesis, the mutant shows no ATPase activity at saturating Mn2+ levels) [Padilla-Benavides 2013]; a Zn2+ tolerance-decreased phenotype is oberseved in Mycobacterium tuberculosis strain H37Rv ctpC::hyg cells when grown at Zn2+ concentrations as low as 0.005 mM, but no changes are observed in the sensitivity to Cd2+. Presence of Co2+ or Cu2+ in the medium has no effect on the growth of these cells. Deletion of ctpC leads to cytoplasmic Mn2+ accumulation and a decrease in secreted Mn2+-bound proteins. A 4fold increase in cellular Mn2+ content is observed in the Mycobacterium tuberculosis ctpC mutant, along with a significant decrease in the Mn2+ bound to secreted proteins. The levels of Zn2+, Fe2+, or Cu2+ bound to secreted proteins are not affected in the Mycobacterium tuberculosis ctpC mutant strain. Fraction metal content of Mycobacterium tuberculosis strains, Mn2+ contents of wild-type and mutant enzymes, overview [Padilla-Benavides 2013]; S700A/S701A (site-directed mutagenesis, the mutant shows no ATPase activity at saturating Mn2+ levels) [Padilla-Benavides 2013]
Subunits in Mycobacterium tuberculosis: x * 80000, recombinant enzyme, SDS-PAGE [Padilla-Benavides 2013]
pH optimum in Mycobacterium tuberculosis: 8 (assay at) [Padilla-Benavides 2013]
Temperature optimum in Mycobacterium tuberculosis: 37 °C (assay at) [Padilla-Benavides 2013]
Cloning in Mycobacterium tuberculosis: gene ctpC, recombinant expression of C-terminally His6-tagged enzyme in Escherichia coli strain BL21 (DE3) pLysS pSJS1240, recombinant enzyme expression from pBAD TOPO vector carrying in Escherichia coli strain W3110 DELTAzntA cells. Quantitative RT-PCR enzyme expression analysis. Lack of functional complementation of Escherichia coli DELTAzntA by ctpC [Padilla-Benavides 2013]
Purification in Mycobacterium tuberculosis: recombinant C-terminally His6-tagged enzyme from Escherichia coli strain BL21 (DE3) pLysS pSJS1240 by ultracentrifugation at 229000 x g, nickel affinity chromatography, and ultrafiltration, the tag is cleaved by TEV protease [Padilla-Benavides 2013]
Names used in Mycobacterium tuberculosis: ctpC [Padilla-Benavides 2013]; P1B-type Mn2+-transporting ATPase [Padilla-Benavides 2013]

Protein in Mycolicibacterium smegmatis: I7GFC6 (Mycobacterium smegmatis) [Padilla-Benavides 2013]
Natural substrates and products in Mycolicibacterium smegmatis: ATP + H2O + Mn2+[side 1] -> ADP + phosphate + Mn2+[side 2] [Padilla-Benavides 2013]
Cofactors in Mycolicibacterium smegmatis: ATP [Padilla-Benavides 2013]
Metals and ions in Mycolicibacterium smegmatis: Mg2+ (required) [Padilla-Benavides 2013]; Mn2+ (isolated CtpC has metal-dependent ATPase activity with a strong preference for Mn2+ over Zn2+) [Padilla-Benavides 2013]; enzyme metal content analysis [Padilla-Benavides 2013]; Zn2+ (isolated CtpC has metal-dependent ATPase activity with a strong preference for Mn2+ over Zn2+) [Padilla-Benavides 2013]
Function in Mycolicibacterium smegmatis: evolution (key metal-coordinating residues and the overall structure of CtpC are distinct from Zn2+-ATPases) [Padilla-Benavides 2013]; malfunction (mutation of CtpC leads to a decrease of Mn2+ bound to secreted proteins and of the activity of secreted Fe/Mn-superoxide dismutase, especially in Mycobacterium smegmatis) [Padilla-Benavides 2013]; physiological function (transition metals are central for bacterial virulence and host defense. P1B-ATPases are responsible for cytoplasmic metal efflux and play roles either in limiting cytosolic metal concentrations or in the maturation of secreted metalloproteins. The P1B-type Mn2+-transporting ATPase is required for secreted protein metallation in mycobacteria. CtpC is a unique Mn2+-ATPase) [Padilla-Benavides 2013]
Localisation in Mycolicibacterium smegmatis: membrane [Padilla-Benavides 2013]
Variants in Mycolicibacterium smegmatis: H697A (site-directed mutagenesis) [Padilla-Benavides 2013]; the levels of Zn2+, Fe2+, or Cu2+ bound to secreted proteins are not affected in the Mycobacterium smegmatis ctpC mutant strain. Response of ctpC::hyg to metal and redox stressors [Padilla-Benavides 2013]; S700A/S701A (site-directed mutagenesis) [Padilla-Benavides 2013]
pH optimum in Mycolicibacterium smegmatis: 8 (assay at) [Padilla-Benavides 2013]
Temperature optimum in Mycolicibacterium smegmatis: 37 °C (assay at) [Padilla-Benavides 2013]
Cloning in Mycolicibacterium smegmatis: gene ctpC, recombinant expression of C-terminally His6-tagged enzyme in Escherichia coli strain BL21 (DE3) pLysS pSJS1240. Quantitative RT-PCR enzyme expression analysis [Padilla-Benavides 2013]
Purification in Mycolicibacterium smegmatis: recombinant C-terminally His6-tagged enzyme from Escherichia coli strain BL21 (DE3) pLysS pSJS1240 by ultracentrifugation at 229000 x g, nickel affinity chromatography, and ultrafiltration [Padilla-Benavides 2013]
Names used in Mycolicibacterium smegmatis: ctpC [Padilla-Benavides 2013]; P1B-type Mn2+-transporting ATPase [Padilla-Benavides 2013]

Protein in Schizosaccharomyces pombe: studied in [Nakazawa 2019]
Natural substrates and products in Schizosaccharomyces pombe: ATP + H2O + Mn2+[side 1] -> ADP + phosphate + Mn2+[side 2] [Nakazawa 2019]
Function in Schizosaccharomyces pombe: evolution (the enzyme is a evolutionarily conserved Ca2+/Mn2+-transporting P-type ATPase) [Nakazawa 2019]; physiological function (cellular processes regulated by Cwh43 (putative ceramide-conjugation protein) are appropriately balanced with Pmr1-mediated Mn2+ transport into the endoplasmic reticulum) [Nakazawa 2019]
Localisation in Schizosaccharomyces pombe: endoplasmic reticulum [Nakazawa 2019]
Names used in Schizosaccharomyces pombe: Ca2+/Mn2+-transporting P-type ATPase [Nakazawa 2019]; PMR1 [Nakazawa 2019]

Protein in Mycobacterium tuberculosis ATCC 25618 / Mycobacterium tuberculosis H37Rv: ctpC (P9WPT5) [Padilla-Benavides 2013]
Natural substrates and products in Mycobacterium tuberculosis ATCC 25618 / Mycobacterium tuberculosis H37Rv: ATP + H2O + Mn2+[side 1] -> ADP + phosphate + Mn2+[side 2] [Padilla-Benavides 2013]

Protein in Mycolicibacterium smegmatis ATCC 700084 / Mycolicibacterium smegmatis mc(2)155: I7GFC6 (Mycobacterium smegmatis) [Padilla-Benavides 2013]
Natural substrates and products in Mycolicibacterium smegmatis ATCC 700084 / Mycolicibacterium smegmatis mc(2)155: ATP + H2O + Mn2+[side 1] -> ADP + phosphate + Mn2+[side 2] [Padilla-Benavides 2013]

Protein in Schizosaccharomyces pombe 972: studied in [Nakazawa 2019]
Natural substrates and products in Schizosaccharomyces pombe 972: ATP + H2O + Mn2+[side 1] -> ADP + phosphate + Mn2+[side 2] [Nakazawa 2019]

References:
[Padilla-Benavides 2013] Padilla-Benavides, T.; Long, J.; Raimunda, D.; Sassetti, C.; Arguello, J. A novel P1B-type Mn2+-transporting ATPase is required for secreted protein metallation in mycobacteria (2013), J. Biol. Chem., 288, 11334-11347 .
[Nakazawa 2019] Nakazawa, N.; Xu, X.; Arakawa, O.; Yanagida, M. Coordinated roles of the putative ceramide-conjugation protein, Cwh43, and a Mn2+-transporting, P-type ATPase, Pmr1, in fission Yeast (2019), G3 (Bethesda), 9, 2667-2676.